Kinetic measurements of one enzymatic reaction
Arabidopsis thaliana: With NAD(+) or NADP(+) as acceptor (EC 1.3.1), AOR (Q9ZUC1). Source: NADPH-dependent reductases involved in the detoxification of reactive carbonyls in plants (PMID 21169366).
  - forward direction; rate law Michaelis-Menten; recombinant; pH 7; kcat 1.3 ± 0.2 s^-1, kcat/Km(Crotonaldehyde) 720 ± 140 M^-1 s^-1, concentration(NADPH) 0.0001 M, Km(Crotonaldehyde) 0.0018 ± 0.0002 M
Cucumis sativus: With NAD(+) or NADP(+) as acceptor (EC 1.3.1).
  - forward direction; rate law Michaelis-Menten; pH 7; kcat 42 ± 6.5 s^-1, kcat/Km(Crotonaldehyde) 1410 ± 260 M^-1 s^-1, concentration(NADPH) 0.0001 M, Km(Crotonaldehyde) 0.0298 ± 0.003 M
Also curated for: Cucumis sativus EC 1.3.1 With NAD(+) or NADP(+) as acceptor (PMID 21169366).

Reaction: H+ + NADPH + Crotonaldehyde <-> NADP+ + Butanal (SABIO-RK)